DIP5 (SGD:S000006186)
Organism: Saccharomyces cerevisiae S288C
Type: Gene Ontology causal activity model

Annotated activities:
- DIP5 has dicarboxylic acid transmembrane transporter activity [direct assay: PMID 10654085]
- DIP5 acts in amino acid transport [direct assay: PMID 10654085]
Other statements:
- DIP5 (located in cell periphery) [high throughput direct assay: PMID 26928762]
- DIP5 (located in fungal-type vacuole membrane) [high throughput direct assay: PMID 22842922]
- DIP5 (located in fungal-type vacuole) [high throughput direct assay: PMID 26928762]
- DIP5 (located in plasma membrane) [high throughput direct assay: PMID 22842922]